# CPX
Type: synthetic organic

Targets:
- A2A receptor [ADORA2A] (antagonist; pKi 6.2; human; PMID 7775460)
- A2B receptor [ADORA2B] (antagonist; pKi 7.3; human; PMID 10496952, 11266650)